cAMP-mediated signaling pathways promoting axonal regeneration after nerve injury
Adenylyl Cyclases as Therapeutic Targets in Neuroregeneration. Julia Tomczak, et al. Int J Mol Sci. 2025 Jul;26(13). PMC12249641, F3

cAMP-mediated signaling pathways promoting axonal regeneration after nerve injury. Nerve injury leads to calcium influx and activation of G-protein-coupled receptors (GPCRs), which stimulate transmembrane adenylyl cyclases (ACs) and soluble AC (sAC) to produce cAMP. Elevated cAMP levels activate two major effectors: protein kinase A (PKA) and exchange protein directly activated by cAMP (Epac). PKA phosphorylates the transcription factor cAMP-response element-binding protein (CREB), promoting the expression of regeneration-associated genes, including arginase I (Arg1), interleukin-6 (IL-6), secretory leukocyte protease inhibitor (SLPI), and metallothionein I/II (MT-I/II). These genes help overcome myelin-associated growth inhibition. In parallel, Epac activates Rap1, which promotes axonal growth through inhibition of the RhoA/Rho-associated kinase (ROCK) pathway and the activation of the B-Raf/MEK/ERK (MAPK) cascade. cAMP signaling also enhances calcium entry via cyclic nucleotide-gated (CNG) channels, contributing to membrane depolarization and further amplifying regenerative responses. Collectively, these pathways reduce extrinsic inhibitory signals and support intrinsic neurite outgrowth and functional recovery. Created in BioRender. Tomczak, J. (2025) https://BioRender.com/mt2mtgo

Candidate Homo sapiens genes, from OCR of the figure and alias matching: RHO, SLPI, MT3
